Causal activity model. Organism: Homo sapiens.

1. eukaryotic translation initiation factor 2alpha kinase activity, enabled by EIF2AK1 [direct assay: PMID 42557333]
   input: EIF2S1 [PMID 42557333]
   occurs in: cytosol [PMID 32132706, PMID 32132707]
   part of: HRI-mediated signaling [PMID 42557333]
   small-molecule inhibitor (-): heme b
   directly negatively regulates (-) step 5 (EIF2S1 cap-dependent translation initiation factor activity) [direct assay: PMID 32132706, PMID 32132707]
   directly positively regulates (+) step 2 (EIF2S1 IRES-mediated translation initiation factor activity) [direct assay: PMID 32132706, PMID 32132707]
2. IRES-mediated translation initiation factor activity, enabled by EIF2S1 [direct assay: PMID 16289705]
   input: ATF4 [PMID 32132706, PMID 32132707]; DDIT3 [PMID 32132706, PMID 32132707]
   occurs in: cytosol [GO_REF:0000024]
   part of: translational initiation (part of HRI-mediated signaling) [PMID 16289705]
   indirectly positively regulates (+) step 4 (ATF4 DNA-binding transcription factor activity) [direct assay: PMID 16289705]; step 3 (DDIT3 DNA-binding transcription factor activity) [direct assay: PMID 16289705]
3. DNA-binding transcription factor activity, enabled by DDIT3 [direct assay: PMID 30639358]
   occurs in: nucleus [PMID 20829347]
   part of: HRI-mediated signaling [PMID 32132706, PMID 32132707]
4. DNA-binding transcription factor activity, enabled by ATF4 [direct assay: PMID 11960987, PMID 15109498, PMID 23123191, PMID 32132707]
   occurs in: nucleus [PMID 23123191]
   part of: HRI-mediated signaling [PMID 32132706, PMID 32132707]
5. cap-dependent translation initiation factor activity, enabled by EIF2S1 [direct assay: PMID 16289705]
   occurs in: cytosol [GO_REF:0000024]
   part of: translational initiation [PMID 16289705]

Gene products: ATF4, DDIT3, EIF2AK1, EIF2S1

Model: Heme inhibits EIF2AK1/HRI and activation of the integrated stress response (Human)